Reaction: gamma-L-glutamyl-L-cysteine:glycine ligase (ADP-forming)
KEGG reaction R00497

Equation:
ATP + gamma-L-Glutamyl-L-cysteine + Glycine <=> ADP + Orthophosphate + Glutathione

Compounds:
* ATP (C00002, C10H16N5O13P3)
* ADP (C00008, C10H15N5O10P2)
* Orthophosphate (C00009, H3PO4)
* Glycine (C00037, C2H5NO2)
* Glutathione (C00051, C10H17N3O6S)
* gamma-L-Glutamyl-L-cysteine (C00669, C8H14N2O5S)

Substrate-product pairs:
* ATP / ADP (RC00002)
* Glycine / Glutathione (RC00096)
* Glutathione / gamma-L-Glutamyl-L-cysteine (RC00141)

Pathways:
* Glutathione metabolism (map00480)
* Metabolic pathways (map01100)
* Biosynthesis of cofactors (map01240)

Modules:
* Glutathione biosynthesis, glutamate => glutathione (M00118)

Enzymes:
* glutathione synthase (EC 6.3.2.3)

Orthologs:
* glutathione synthase (gshB, K01920): human GSS; E. coli gshB
* glutathione synthase (GSS, K21456): human GSS; budding yeast GSH2; Arabidopsis GSH2
* glutamate---cysteine ligase / glutathione synthase (gshAB, K28983)

Cross-references:
* RHEA: 13560
